Caption: Proposed biosynthetic pathway of biphenyl and dibenzofuran phytoalexins. Solid arrows represent established steps whereas broken arrows mark hypothetical reactions. BIS, biphenyl synthase; OMT, o-methyltransferase; B4H, biphenyl 4-hydroxylase.
Paper: Corrigendum: Genes Involved in Stress Response and Especially in Phytoalexin Biosynthesis Are Upregulated in Four Malus Genotypes in Response to Apple Replant Disease. Stefanie Reim, et al. Front Plant Sci. 2021;12:723957. PMC8358931, F2
Pathway figure: Corrigendum: Genes Involved in Stress Response and Especially in Phytoalexin Biosynthesis Are Upregulated in Four Malus Genotypes in Response to Apple Replant Disease
